# Pdk4, pyruvate dehydrogenase kinase, isozyme 4 (Rattus norvegicus)

Lipid-related gene in the LIPID MAPS Proteome Database (LMP012832). Gene ID 89813. UniProt O54937.

Alternate names: pyruvate dehydrogenase kinase, isozyme 4; pyruvate dehydrogenate kinase 4; pyruvate dehydrogenase kinase, isoenzyme 4; [Pyruvate dehydrogenase [lipoamide]] kinase isozyme 4, mitochondrial; [Pyruvate dehydrogenase (acetyl-transferring)] kinase isozyme 4, mitochondrial;
Map Location: 4q13
EC Number: 2.7.11.2
Summary: mediates glucose oxidation through inhibitory phosphorylation of the pyruvate dehydrogenase complex (PDC) [RGD, Feb 2006]
Catalytic Activity: ATP + [pyruvate dehydrogenase (acetyl- transferring)] = ADP + [pyruvate dehydrogenase (acetyl- transferring)] phosphate. {ECO:0000269 PubMed:11486000, ECO:0000269 PubMed:9405293}.
Function: Kinase that plays a key role in regulation of glucose and fatty acid metabolism and homeostasis via phosphorylation of the pyruvate dehydrogenase subunits PDHA1 and PDHA2. This inhibits pyruvate dehydrogenase activity, and thereby regulates metabolite flux through the tricarboxylic acid cycle, down-regulates aerobic respiration and inhibits the formation of acetyl-coenzyme A from pyruvate. Inhibition of pyruvate dehydrogenase decreases glucose utilization and increases fat metabolism in response to prolonged fasting and starvation. Plays an important role in maintaining normal blood glucose levels under starvation, and is involved in the insulin signaling cascade. Via its regulation of pyruvate dehydrogenase activity, plays an important role in maintaining normal blood pH and in preventing the accumulation of ketone bodies under starvation. In the fed state, mediates cellular responses to glucose levels and to a high-fat diet. Regulates both fatty acid oxidation and de novo fatty acid biosynthesis. Plays a role in the generation of reactive oxygen species. Protects detached epithelial cells against anoikis. Plays a role in cell proliferation via its role in regulating carbohydrate and fatty acid metabolism
Induction: Up-regulated by exercise, starvation, glucocorticoids, thyroid hormone and epinephrine. Down-regulated by insulin. {ECO:0000269 PubMed:19703515, ECO:0000269 PubMed:19948729, ECO:0000269 PubMed:20739620}.
Similarity: Belongs to the PDK/BCKDK protein kinase family
Similarity: Contains 1 histidine kinase domain
Subcellular Location: Mitochondrion matrix.
Subunit: Homodimer. Interacts with the pyruvate dehydrogenase complex subunit DLAT, and is part of the multimeric pyruvate dehydrogenase complex that contains multiple copies of pyruvate dehydrogenase (E1), dihydrolipoamide acetyltransferase (DLAT, E2) and lipoamide dehydrogenase (DLD, E3) (By similarity)
Tissue Specificity: Ubiquitous; highest levels of expression in heart and skeletal muscle
GO function: ATP binding (IDA); protein serine/threonine kinase activity (IEA); pyruvate dehydrogenase (acetyl-transferring) kinase activity (IDA)
GO process: acetyl-CoA biosynthetic process from pyruvate (TAS); cellular response to fatty acid (ISS); cellular response to starvation (ISS); glucose homeostasis (ISS); glucose metabolic process (IEA); insulin receptor signaling pathway (ISS); protein phosphorylation (IDA); reactive oxygen species metabolic process (ISS); regulation of acetyl-CoA biosynthetic process from pyruvate (ISS); regulation of cellular ketone metabolic process (ISS); regulation of fatty acid biosynthetic process (ISS); regulation of fatty acid oxidation (ISS); regulation of glucose metabolic process (ISS); regulation of pH (ISS); response to starvation (ISS)
GO component: mitochondrion (IDA)
Domains: Branched-chain alpha-ketoacid dehydrogenase kinase/Pyruvate dehydrogenase kinase, N-terminal; Histidine kinase-like ATPase, C-terminal domain; Signal transduction histidine kinase, core